EC 2.7.7.65: diguanylate cyclase (BRENDA) (part 1 of 6)

Protein in Pseudomonas aeruginosa: studied in [Kuchma 2007, Sambanthamoorthy 2012, Petrova 2014, Dahlstrom 2017]; PAO1 [De 2008]; PA4332 (Q9HW69), PA1107 (Q9I4M8) [Merritt 2010]; S0JAX7 [Aragon 2015]; wspR (Q9HXT9) [Huangyutitham 2013]; PA2771 (Q9I072) [Chen 2016]; PA3177 (Q9HZ57) [Poudyal 2018]; PA4332 (Q9HW69) [Zhu 2016]; dgcP (Q9HT84), wspR (Q9HXT9) [Cho 2020]; A0A0C7ADU5, wspR (Q9HXT9) [Fernicola 2016]; PA3343 (Q9HYQ2) [Valentini 2016]
Natural substrates and products in Pseudomonas aeruginosa: 2 GTP -> 2 diphosphate + cyclic di-3',5'-guanylate [Dahlstrom 2017, Poudyal 2018, Zhu 2016, Cho 2020, Fernicola 2016, Valentini 2016]; HsbD interacts with the anti-anti-sigma factor HsbA, this interaction is lost when the HsbA phosphorylation site, Ser56, is substituted. In contrast, a phosphorylated mimicry of HsbA, engineered by replacing Ser56 with an aspartate residue, interacts more strongly with HsbDs, suggesting that phosphorylation of HsbA possibly strengthens the stability of the HsbDs/HsbA complex with an alanine. HsbD binds to the phosphorylated form of the anti-anti-sigma factor HsbA [Valentini 2016]
Substrates and products in Pseudomonas aeruginosa: purified enzyme shows phosphodiesterase activity, but no diguanylate cyclase activity; products: (not stated) [Kuchma 2007]; GTP + GTP -> cyclic di-3',5'-guanylate + diphosphate + diphosphate (2 mM Mg2+; product: analysis by coupled spectrophotometric assay measuring diphosphate synthesis or by reverse-phase HPLC) [De 2008]; pppGpG co-purified with reaction products, possible intermediate of diguanylate cyclisation [De 2008]; GTP -> cyclic di-3',5'-guanylate + diphosphate [Sambanthamoorthy 2012, Merritt 2010]; 2 GTP -> 2 diphosphate + cyclic di-3',5'-guanylate [Chen 2016]; analysis of the DGC specificity, overview [Dahlstrom 2017]; 2 GTP -> 2 diphosphate + cyclic di-3',5'-guanylate (the enzyme uses its GGDEF domain for catalysis. The GGDEF signature domain forms part of the active site A-site where GTP is bound (one molecule of GTP substrate per monomer)) [Cho 2020]
Metals and ions in Pseudomonas aeruginosa: Mg2+ (required) [Fernicola 2016]
Activators (+) in Pseudomonas aeruginosa: membrane association of SadC promotes its DGC activity by affecting the formation of active DGC oligomers [Zhu 2016]
Inhibitors (-) in Pseudomonas aeruginosa: cyclic di-3',5'-guanylate (product inhibition, allosteric, negative feedback, slow intrinsic off-rate of cyclic di-3,5-guanylate from RxxD inhibitory-site motif, inhibitory action depends on tetramer formation and subsequent conformational change in dimeric enzyme from global to elongated shape) [De 2008]; 4(R)-1-(benzylsulfonyl)-3-phenoxy-2-propanol [Sambanthamoorthy 2012]; 4(S)-1-(benzylsulfonyl)-3-phenoxy-2-propanol [Sambanthamoorthy 2012]; N-(((2-phenylethyl)amino)carbonothioyl)benzamide [Sambanthamoorthy 2012]; N-(4-anilinophenyl)benzamide [Sambanthamoorthy 2012, Cho 2020]; N-(4-bromophenyl)-3-phenylpropanamide [Sambanthamoorthy 2012]; N-(4-chlorophenyl)-3-phenylpropanamide [Sambanthamoorthy 2012]; N-(4-methoxyphenyl)-3-phenylpropanamide [Sambanthamoorthy 2012]; N-(4-phenoxyphenyl)-2-thiophenecarboxamide [Sambanthamoorthy 2012]; 2',3'-O-[4-(dihydroxyiminio)-2,6-dinitrocyclohexa-2,5-diene-1,1-diyl]guanosine 5'-triphosphate [Cho 2020]; 2'-O-[2-(methylamino)benzoyl]guanosine 5'-(gammaS)triphosphate [Cho 2020]; 2'-O-[2-(methylamino)benzoyl]guanosine 5'-triphosphate [Cho 2020]; 2-hydroxy-5-[(E)-[4-[(pyridin-2-yl)sulfamoyl]phenyl]diazenyl]benzoic acid [Cho 2020]; 3-O-alpha-L-rhamnopyranosyl-(1->2)-beta-D-galactopyranosyl-(1->2)-beta-D-glucuronopyranosyl soyasapogenol B 22-O-alpha-D-glucopyranoside [Cho 2020]; 4-(2,5-dimethylphenoxy)-N-(4-morpholin-4-ylphenyl)butanamide [Cho 2020]; 4-chloro-3-nitro-N'-[(E)-(2,3,4-trihydroxyphenyl)methylidene]benzene-1-sulfonohydrazide [Cho 2020]; 9-(3-[4-[(2-amino-6-chloro-9H-purin-9-yl)methyl]-1H-1,2,3-triazol-1-yl]propyl)-6-chloro-9H-purin-2-amine [Cho 2020]; cyclic di-3',5'-(2'-fluoroguanylate) [Cho 2020]; cyclic di-3',5'-inosinylic acid [Cho 2020]; ebselen [Cho 2020]; eprosartan [Cho 2020]; screenings for chemicals capable of inhibiting the c-di-GMP synthesis activity of DGCs have been performed in order to inhibit bacterial biofilm formation. 2',3'-O-(2,4,6-trinitrophenyl) (TNP)- and 2' (3')-O-(N-methylanthraniloyl) (MANT)-substituted nucleotides are potent inhibitors of guanylyl and adenylyl cyclases; screenings for chemicals capable of inhibiting the c-di-GMP synthesis activity of DGCs have been performed in order to inhibit bacterial biofilm formation. 2',3'-O-(2,4,6-trinitrophenyl) (TNP)- and 2'(3')-O-(N-methylanthraniloyl) (MANT)-substituted nucleotides are potent inhibitors of guanylyl and adenylyl cyclases [Cho 2020]; N'-((1E)-(4-ethoxy-3-[(8-oxo-1,5,6,8-tetrahydro-2H-1,5-methanopyrido[1,2-a][1,5]diazocin-3(4H)-yl)methylphenyl)methylene)]-3,4,5-trihydroxybenzohydrazide (LP3134; LP3134) [Cho 2020]
Inhibitors (-) in Pseudomonas aeruginosa: N'-[(E)-(3,4-dihydroxyphenyl)methylidene]-4-methyl-3-nitrobenzene-1-sulfonohydrazide [Cho 2020, Fernicola 2016]; [2- oxo-2-(2-oxopyrrolidin-1-yl)ethyl] 1,3-benzothiazole-6-carboxylate [Cho 2020]; 3-nitro-N'-[(E)-(2,3,4-trihydroxyphenyl)methylidene]benzene-1-sulfonohydrazide [Fernicola 2016]; virtual screening of the ZINC database, in silico discovery and in vitro validation of catechol-containing sulfonohydrazide compounds as potent inhibitors of the diguanylate cyclase PleD. N'-[(E)-(3,4-dihydroxyphenyl)methylidene]-4-methyl-3-nitrobenzene-1-sulfonohydrazide and 3-nitro-N'-[(E)-(2,3,4-trihydroxyphenyl)methylidene]benzene-1-sulfonohydrazide are also tested on the YfiNHAMP-GGDEF and WspR DGCs from Pseudomonas aeruginosa, two DGCs which are in the on state and therefore do not require preactivation; virtual screening of the ZINC database, in silico discovery and in vitro validation of catechol-containing sulfonohydrazide compounds as potent inhibitors of the diguanylate cyclase PleD. N'-[(E)-(3,4-dihydroxyphenyl)methylidene]-4-methyl-3-nitrobenzene-1-sulfonohydrazide and 3-nitro-N'-[(E)-(2,3,4-trihydroxyphenyl)methylidene]benzene-1-sulfonohydrazide are also tested on the YfiNHAMP-GGDEF and WspR DGCs from Pseudomonas aeruginosa, two DGCs which are in the on state and therefore do not require preactivation [Fernicola 2016]
IC50 in Pseudomonas aeruginosa: 0.00817 mM for 4(R)-1-(benzylsulfonyl)-3-phenoxy-2-propanol (pH 7.5, 20°C) [Sambanthamoorthy 2012]; 0.0122 mM for N-(((2-phenylethyl)amino)carbonothioyl)benzamide (pH 7.5, 20°C) [Sambanthamoorthy 2012]; 0.0135 mM for N-(4-chlorophenyl)-3-phenylpropanamide (pH 7.5, 20°C) [Sambanthamoorthy 2012]; 0.0175 mM for N-(4-bromophenyl)-3-phenylpropanamide (pH 7.5, 20°C) [Sambanthamoorthy 2012]; 0.0178 mM for N-(4-anilinophenyl)benzamide (pH 7.5, 20°C) [Sambanthamoorthy 2012]; 0.0189 mM for N-(4-phenoxyphenyl)-2-thiophenecarboxamide (pH 7.5, 20°C) [Sambanthamoorthy 2012]; 0.03 mM for N-(4-methoxyphenyl)-3-phenylpropanamide (pH 7.5, 20°C) [Sambanthamoorthy 2012]; 0.011 mM for cyclic di-3',5'-(2'-fluoroguanylate) (pH and temperature not specified in the publication) [Cho 2020]
Specific activity in Pseudomonas aeruginosa: increased activity in presence of phosphodiesterases through hydrolysis of cyclic di-3,5-guanylate thus reduction of product inhibition [De 2008]
Function in Pseudomonas aeruginosa: malfunction (deletion mutant shows a biofilm formation defect, a 4fold better swarming motility and a significant reduction of c-di-GMP levels. No correlation between leveles of c-di-GMP and the observed phenotypic output with regard to swarming motilities and extracellular polysaccharide (EPS) is observed) [Merritt 2010]; malfunction (deletion mutant shows a biofilm formation defect, a better swarming motility and a significant reduction of c-di-GMP levels. No correlation between leveles of c-di-GMP and the observed phenotypic output with regard to swarming motilities and extracellular polysaccharide (EPS) is observed) [Merritt 2010]; malfunction (double mutant containing a deleted sadC and PA1107 gene show a more severe biofilm defect compared to single mutant) [Merritt 2010]; malfunction (over-expression of PA1107 leads to enhanced c-di-GMP levels) [Merritt 2010]; physiological function (DgcP negatively regulates motility and positively controls biofilm formation. Overexpression of the DgcP gene leads to increased exopolysaccharide production and upregulation of the type VI secretion system, in turn, it represses the type III secretion system, a hallmark of chronic infections and persistence for P.seudomonasaeruginosa. Deletion of the DgcP gene reduces the virulence in a mouse acute lung injury model) [Aragon 2015]; physiological function (enzyme synthesizes cyclic-di-GMP to regulate surface attachment via modulation of motility, without affecting subsequent biofilm formation. GcbA regulates flagellum-driven motility by suppressing flagellar reversal rates in a manner independent of viscosity, surface hardness, and polysaccharide production) [Petrova 2014]; physiological function (Dcsbis tightly coordinates cell motility without markedly affecting biofilm formation and is a diguanylate cyclase with a catalytic activity much higher than those of many other diguanylate cyclases) [Chen 2016]; metabolism (cyclic diguanylate (c-di-GMP) is a near universal signaling molecule produced by diguanylate cyclases that can direct a variety of bacterial behaviors. Effectors, e.g. LapD, can sense the c-di-GMP signal from a specific DGC. Relationship between DGC-effector contact and catalysis. Dynamics of a signaling complex, distinguishing interaction versus signaling, and relationship between local and global signaling, overview. Modeling) [Dahlstrom 2017]; DGCs operate as dimers, using their GGDEF domains to produce c-di-GMP. In addition to GGDEF, active cyclases have also been found that make use of GGEEF, AGDEF, and GGDEM motifs [Dahlstrom 2017]
Function in Pseudomonas aeruginosa: malfunction (inactivation of PA3177 renders Pseudomonas aeruginosa strain PAO1 biofilms susceptible to tobramycin and hydrogen peroxide. Inactivation of PA3177 also eliminates the recalcitrance of biofilms to killing by tobramycin, with multicopy expression of PA3177 but not PA3177_GGAAF harboring substitutions in the active site, restoring tolerance to wild-type levels. While PA3177 contributes to biofilm drug tolerance, inactivation of PA3177 has no effect on attachment and biofilm formation. Inactivation of PA3177 correlates with reduced c-di-GMP levels in biofilm but not planktonic cells. Inactivation of PA3177 has no effect on attachment and the formation of mature biofilms characterized by a three-dimensional biofilm architecture) [Poudyal 2018]; metabolism (BrlR is a c-di-GMP responsive transcriptional regulator. Inactivation of PA3177 coincides with BrlR abundance being reduced in biofilms and unable to bind to PmexE, inactivation of PA3177 coincides with reduced BrlR protein abundance) [Poudyal 2018]; physiological function (PA3177 is confirmed to be an active diguanylate cyclase, with overexpression affecting swimming and swarming motility, and inactivation affecting cellular bis-(3'-5')-cyclic dimeric GMP (c-di-GMP) levels of biofilm but not planktonic cells. PA3177 is confirmed to be an active diguanylate cyclase, with overexpression affecting swimming and swarming motility, and inactivation affecting cellular c-di-GMP levels of biofilm but not planktonic cells. While PA3177 contributes to biofilm drug tolerance, inactivation of PA3177 has no effect on attachment and biofilm formation) [Poudyal 2018]; malfunction (overexpression of SadC in Pseudomonas aeruginosa strain PAO1 totally inhibits swimming motility and significantly enhances the production of exopolysaccharide Psl. SadC lacking transmembrane domains (SadC300-487) cannot localize on cytoplasmic membrane and form cluster, loses the ability to inhibit the swimming and twitching motility, and shows the attenuated activity to promote Psl production despite that SadC300-487 is able to catalyze the synthesize of c-di-GMP in vitro and in vivo. Truncated enzyme version SadC300-487 can catalyze the synthesis of c-di-GMP in vitro, but version SadC323-487 cannot, structure-function analysis, overview) [Zhu 2016]; metabolism (DGC SadC is more effective than DGC WspR in promoting Psl synthesis in Pseudomonas aeruginosa strain PAO1) [Zhu 2016]; the GGDEF domain of SadC has a typical GGDEF structure and the alpha-helix connecting the transmembrane domains with SadC GGDEF domain is essential for SadC to form DGC oligomers. Membrane association of SadC promotes its DGC activity by affecting the formation of active DGC oligomers. The GGDEF domain of SadC has a typical GGDEF structure [Zhu 2016]
Function in Pseudomonas aeruginosa: physiological function (cyclic diguanosine monophosphate (c-di-GMP) is one of the most important bacterial second messengers that controls many bacterial cellular functions including lifestyle switch between plankton and biofilm. Surface attachment defective (SadC) is a diguanylate cyclase (DGC) involved in the biosynthesis of c-di-GMP in Pseudomonas aeruginosa. SadC is reported to contribute to sensing of Psl and correspondingly increase of cellular c-di-GMP level. Involvement of Psl signalling in the SadC-mediated c-di-GMP synthesis) [Zhu 2016]; malfunction (enzyme inhibition by inhibitors causes inhibition of biofilm formation of the organism) [Cho 2020]; physiological function (the primary signaling molecule promoting bacterial biofilm formation is the universal second messenger cyclic di-GMP. This dinucleotide predominantly controls the gene expression of motility, adhesins, and capsule production to coordinate biofilm formation. Cyclic di-GMP is synthesized by diguanylate cyclases (DGCs) that have a GGDEF domain and is degraded by phosphodiesterases (PDEs) containing either an EAL or an HD-GYP domain) [Cho 2020]; physiological function (the primary signaling molecule promoting bacterial biofilm formation is the universal second messenger cyclic di-GMP. This dinucleotide predominantly controls the gene expression of motility, adhesins, and capsule production to coordinate biofilm formation. Cyclic di-GMP is synthesized by diguanylate cyclases (DGCs) that have a GGDEF domain and is degraded by phosphodiesterases (PDEs) containing either an EAL or an HD-GYP domain. The enzyme is important for the organism's biofilm formation ability, which plays a pivotal role in the virulence) [Cho 2020]; binding mode of the substrate analogue GTP-alpha-S (guanosine-alpha-thio-triphosphate) bound to PleD [Fernicola 2016]; evolution (the GGDEF domain of HsbD has the conserved RxxDmotif (293-296 aa), which forms the allosteric inhibitory site (I-site) of diguanylate cyclases) [Valentini 2016]; metabolism (the HptB pathway controls biofilm formation, swarming motility by involving both HsbD and the anti-anti-sigma factor HsbA. The rewiring of c-di-GMP signaling into the HptB cascade relies on the original interaction between HsbD and HsbA and on the control of HsbD dynamic localization at the cell poles. The hptB gene cluster merges with flagellar and chemotaxis genes to evolve into a distinct Pseudomonas aeruginosa-specific flagellar locus. HsbD is a diguanylate cyclase which activity intersects with the HptB regulatory pathway. DGC enzymes SadC and HsbD differentially impact HptB-dependent phenotypes) [Valentini 2016]
Function in Pseudomonas aeruginosa: physiological function (the intracellular concentration of c-di-GMP determines both bacterial physiology and pathogenesis. HsbD is a diguanylate cyclase which activity intersects with the HptB regulatory pathway. The enzyme synthesizes c-di-GMP to locally implement the HptB regulatory pathway for the control of swarming, twitching, swimming motilities and biofilmformation. The HptB pathway controls biofilm formation and motility by involving both HsbD and the anti-anti-sigma factor HsbA. HsbD modulates type IV pili assembly and twitching motility and impacts swarming motility, overview. The rewiring of c-di-GMP signaling into the HptB cascade relies on the original interaction between HsbD and HsbA and on the control of HsbD dynamic localization at the cell poles) [Valentini 2016]
Localisation in Pseudomonas aeruginosa: membrane inner membrane [Kuchma 2007]; inner membrane (SadC and RoeA are differently localized) [Merritt 2010]; inner membrane (SadC is an inner membrane protein, which is predicted to have five transmembrane domains at N-terminal and a GGDEF domain at C-terminal. Membrane association of SadC promotes its DGC activity by affecting the formation of active DGC oligomers) [Zhu 2016]; cell pole (HsbD localizes at the cell pole. HsbD and FlhF colocalize transiently at the pole) [Valentini 2016]; HptB affects the overall distribution of HsbD localization. The frequency of cells exhibiting HsbDC-ter-YFP at both cell poles is significantly increased in a hptB mutant [Valentini 2016]
Source tissue in Pseudomonas aeruginosa: quantitative reverse transcription-PCR (qRT-PCR) confirms the increase in transcript abundance of PA3177 to be 6.5fold in biofilm cells relative to planktonic cells [Poudyal 2018]
Post-translational modification in Pseudomonas aeruginosa: phosphoprotein (when activated by phosphorylation, yellow fluorescent protein (YFP)-tagged WspR forms clusters that are visible in individual cells by fluorescence microscopy. Unphosphorylated WspR is diffuse in cells and not visible. In general, increased cluster formation correlates with increased in vivo and in vitro diguanylate cyclase activities of variants. In addition, WspR specific activity is strongly concentration dependent in vitro, and the effect of the protein concentration on diguanylate cyclase activity is magnified when WspR is treated with the phosphor analog beryllium fluoride. Cluster formation appears to be an intrinsic property of phosphorylated WspR) [Huangyutitham 2013]
Variants in Pseudomonas aeruginosa: deletion of gene PA4367 results in severe defect in swarming motility and a hyperbiofilm phenotype. Mutant exhibits increased cellular pools of cyclic di-3’,5’-guanylate, increased synthesis of a polysaccharide produced by the pel locus and decreased flagellar reversals. GGDQF and EAL domains of BifA are both required for complementation of the mutant [Kuchma 2007]; GGAAF (catalytically dead mutant of active site motif GGEEF, inactive, able to bind cyclic di-3,5-guanylate although nucleotide-free when purified, compact dimer-tetramer equilibrium like nucleotide-free wild-type) [De 2008]; L167D (predominantly monomeric, weakly associated dimer, purifies cyclic di-3,5-guanylate-bound, inactive (also upon cyclic di-3,5-guanylate hydrolysis)) [De 2008]; L170D (highly active also in cyclic di-3,5-guanylate-bound state, in compact dimer-tetramer equilibrium like nucleotide-free wild-type) [De 2008]; R198/242A (double mutant of inhibitory site RxxD, highly active) [De 2008]; R198A (mutant of side chain complementing the inhibitory site R242xxD, highly active, low cyclic di-3,5-guanylate affinity, nucleotide-free, in compact dimer-tetramer equilibrium like nucleotide-free wild-type) [De 2008]; R242A (mutant of inhibitory site RxxD, highly active, low cyclic di-3,5-guanylate affinity, nucleotide-free, in compact dimer-tetramer equilibrium like nucleotide-free wild-type) [De 2008]; R242A (mutant sows activity and is used as a target enzyme. Mutation locks the enzyme in a constitutively active state) [Sambanthamoorthy 2012]; mutating the critical GGEEF motif to GGAAF results in loss of stimulation of Pel polysaccharide production and biofilm formation [Merritt 2010]; D70A (mutated in the response regulator domain, no significant formation of clusters) [Huangyutitham 2013]; E253A (mutated in active site, protein forms subcellular clusters in broth-grown cells) [Huangyutitham 2013]; L167D (mutated in linker stalk, low formation of clusters) [Huangyutitham 2013]; L170D (mutated in linker stalk, protein forms subcellular clusters in broth-grown cells) [Huangyutitham 2013]; R198A (mutated in I site, protein forms subcellular clusters in broth-grown cells) [Huangyutitham 2013]; V72D (mutated in the response regulator domain, no significant formation of clusters) [Huangyutitham 2013]; construction of DELTAPPA3177 deletion strain, phenotype, overview [Poudyal 2018]; construction of an N-terminally truncated SadC containing amino acid residue 300-487, which included the entire GGDEF domain and 23 amino acid residues at the N-terminus to link GGDEF domain with the transmembrane domains. Recombinant strain PAO1/pSadC300-487 fails to promote bacterial cell aggregation even if its expression is induced by 2% arabinose. Moreover, SadC300-487 does not significantly enhance the biofilm formation of PAO1 although SadC300-487 can increase Psl production to a level close to the full-length SadC when induced by 2% arabinose. The crystal structure of SadC323-487 indicates that this truncated SadC is a monomer in the asymmetric unit. The structure of SadC323-487 contains five beta-sheets sandwiched by five alpha-helices, which is a typical GGDEF structure. SadC300-487 can catalyze the synthesis of c-di-GMP in vitro, but SadC323-487 cannot, structure-function analysis, overview [Zhu 2016]
Variants in Pseudomonas aeruginosa: generation of a catalytically inactive HsbD GGAAF mutant which does not trigger the intracellular c-di-GMP output. Engineering of hsbD deletion in the Pseudomonas aeruginosa wild-type and DELTAhptB (hptB deletion) background, phenotypes, overview. In the DELTAhptBDELTAhsbD background, both c-di-GMP levels and the expression of the cdrA-gfp fusion are reduced when compared to the DELTAhptB background and they are similar to the wild-type strain. Differences in c-di-GMP levels or in the expression of the reporter construct between a DELTAhsbD mutant and the wild-type strain are not observed [Valentini 2016]
Subunits in Pseudomonas aeruginosa: x * 78000, calculated [Kuchma 2007]; dimer (compact structure, globular shape, active state, phosphodiesterase-treated (hydrolysis of bound cyclic di-3,5-guanylate) and nucleotide-free wild-type, nucleotide-free mutants GGAAF, R242A and R198A and cyclic di-3,5-guanylate-bound mutant L170D, coupled gel-filtration/multiangle light scattering) [De 2008]; dimer (elongated shape, product-inhibited state, purified wild-type (cyclic di-3,5-guanylate-bound), coupled gel-filtration/multiangle light scattering) [De 2008]; compact and elongated dimeric conformation correspond to catalytically active and inactive state, respectively [De 2008]; higher-order oligomerisation depends on interactions of stalk motifs [De 2008]; tetramer (transient intermediate state between active, compact dimer and product-inhibited, elongated dimer, induced by high enzyme concentration, nucleotide-depleted wild-type sample, nucleotide-free mutants GGAAF, R242A and R198A and cyclic di-3,5-guanylate-bound mutant L170D, crystallography, coupled gel-filtration/multiangle light scattering) [De 2008]; x * 76000, calculated [Aragon 2015]; full-length Dcsbis protein contains an N-terminal GAF domain and a C-terminal GGDEF domain [Chen 2016]; the GGDEF domain of SadC has a typical GGDEF structure and the alpha-helix connecting the transmembrane domains with SadC GGDEF domain is essential for SadC to form DGC oligomers. Membrane association of SadC promotes its DGC activity by affecting the formation of active DGC oligomers. The alpha-helix of amino acid residues 300-322 is necessary for SadC300-487 to form active hexamers, hexameric and monomeric structures. The structure of SadC323-487 contains five beta-sheets sandwiched by five alpha-helices, which is a typical GGDEF structure. Enzyme mutants structure-function analysis, overview [Zhu 2016]
Molecular weight in Pseudomonas aeruginosa: 78000 x * 78000, calculated [Kuchma 2007]; 39170 Da (theoretical, hexa-His-tagged wild-type) [De 2008]; 39170 Da (wild-type, LC-ESI-MS) [De 2008]; 55000 Da (mutant L167D, gel-filtration, monomer or weakly associated dimer) [De 2008]; 73300 Da (mutant L170D, coupled gel-filtration/multiangle light scattering, tetramer) [De 2008]; 78600 Da (mutant R242A, coupled gel-filtration/multiangle light scattering, dimer) [De 2008]; 80100 Da (mutant R198/242A, coupled gel-filtration/multiangle light scattering, dimer) [De 2008]; 81300 Da (mutant R198A, coupled gel-filtration/multiangle light scattering, dimer) [De 2008]; 81300 Da (wild-type (phosphodiesterase-treated) and GGAAF mutant, coupled gel-filtration/multiangle light scattering, dimer) [De 2008]; 85900 Da (wild-type, coupled gel-filtration/multiangle light scattering, dimer) [De 2008]; 161200 Da (mutant R198/242A, coupled gel-filtration/multiangle light scattering, tetramer) [De 2008]; 161300 Da (mutant L170D, coupled gel-filtration/multiangle light scattering, tetramer) [De 2008]; 161600 Da (mutant R198A, coupled gel-filtration/multiangle light scattering, tetramer) [De 2008]; 162100 Da (mutant R242A, coupled gel-filtration/multiangle light scattering, tetramer) [De 2008]; 162700 Da (GGAAF mutant, coupled gel-filtration/multiangle light scattering, tetramer) [De 2008]; 76000 Da [Aragon 2015]
pH optimum in Pseudomonas aeruginosa: 7.5 (assay at) [Sambanthamoorthy 2012, Fernicola 2016]
Temperature optimum in Pseudomonas aeruginosa: 20 °C (assay at) [Sambanthamoorthy 2012]; 22 °C (assay at room temperature) [Fernicola 2016]
Storage in Pseudomonas aeruginosa: -80°C, 25 mM Tris-HCl pH 7.5 including 100 mM NaCl and 1 mM dithiothreitol [De 2008]
Crystal structure in Pseudomonas aeruginosa: in complex with cyclic di-3',5'-guanylate (PDB: 3BRE), solved by molecular replacement using PDB: 1W25 as model, tetramer of two anti-parallel dimers with physically blocked active site, hanging-drop vapour-diffusion: equal volumes protein solution (5-30 mg/ml) and reservoir solution (0.1 M Tris-HCl pH 8, 2.9 M NaCl, 15% xylitol), crystal: space group: C2, unit cell parameter: a: 144.5, b: 72.8, c: 106.1, beta: 110.8, asymmetric unit: two molecules with active site facing each other and four molecules cyclic di-3',5'-guanylate bound to residues Arg242 and Arg198 and two Mg2+ ions, resemblance of GAF domain assembly [De 2008]; to 2.9 A resolution. A peptide loop extending from the GAF domain occupies the conserved inhibition site, thereby largely relieving the product-inhibition effect. A large hydrophobic pocket is observed in the GAF domain [Chen 2016]; purified recombinant truncated enzymes SadC323-487 and SadC300-487, X-ray diffraction structure determination and analysis at 1.8 A and 2.8 A resolution, respectively. The structure contains ine Mg2+, molecular replacement structure analysis [Zhu 2016]
Cloning in Pseudomonas aeruginosa: expression in Escherichia coli with His-tag [Kuchma 2007]; from genomic DNA in pET21 for inducible expression with C-terminal hexa-His-tag in Escherichia coli BL21(DE3) [De 2008]; expressed as a His-tagged fusion protein in Escherichia coli [Sambanthamoorthy 2012]; gene PA3177, quantitative reverse transcription-PCR enzyme expression analysis [Poudyal 2018]; gene hsbD, phylogenetic analysis, the c-di-GMP synthase gene is encoded in the proximity of the hptB and flagellar genes cluster, recombinant overexpression in Escherichia coli leading to increased intracellular c-di-GMP levels. Recombinant expression of YFP-tagged enzyme, the YFP tag is bound to the DGC domain [Valentini 2016]
Purification in Pseudomonas aeruginosa: from bacterial lysate by metal affinity chromatography and gel-filtration (size-exclusion chromatography), product cyclic di-3,5-guanylate co-purified with wild-type and mutants L170D and L167D from bacterial extracts despite dialysis, nucleotide-free wild-type generated by treatment with phosphodiesterase and subsequent metal affinity chromatography and gel-filtration [De 2008]
Application in Pseudomonas aeruginosa: molecular biology (generation of structural models for product-inhibited, elongated dimer) [De 2008]
Names used in Pseudomonas aeruginosa: BifA [Kuchma 2007]; PA4367 [Kuchma 2007]; diguanylate cyclase [De 2008, Sambanthamoorthy 2012]; WspR (locus tag PA3702) [De 2008]; RoeA [Merritt 2010]; sadC [Merritt 2010, Zhu 2016]; DgcP [Aragon 2015, Cho 2020]; GcbA [Petrova 2014]; WspR [Huangyutitham 2013, Cho 2020, Fernicola 2016]; Dcsbis [Chen 2016]; PA2771 [Chen 2016]; DGC [Dahlstrom 2017, Cho 2020, Fernicola 2016, Valentini 2016]; Dgc1 [Dahlstrom 2017]; GGDEF domain-containing protein (UniProt) [Poudyal 2018, Zhu 2016, Valentini 2016]; PA3177 [Poudyal 2018]; YfiN [Fernicola 2016]; YfiNHAMP-GGDEF [Fernicola 2016]; HsbD [Valentini 2016]
Organism in Pseudomonas aeruginosa: strain PA14, gene PA4367 encodes a protein with an EAL domain associated with cyclic di-3'5'-guanylate phosphodiesterase activity, and a DDGEF domain associated with cyclic di-di-3'5'-guanylate cyclase activity [Kuchma 2007]

References:
[Kuchma 2007] Kuchma, S.L.; Brothers, K.M.; Merritt, J.H.; Liberati, N.T.; Ausubel, F.M.; O'Toole, G.A. BifA, a cyclic-Di-GMP phosphodiesterase, inversely regulates biofilm formation and swarming motility by Pseudomonas aeruginosa PA14 (2007), J. Bacteriol., 189, 8165-8178.
[De 2008] De, N.; Pirruccello, M.; Krasteva, P.V.; Bae, N.; Raghavan, R.V.; Sondermann, H. Phosphorylation-independent regulation of the diguanylate cyclase WspR (2008), PLoS Biol., 6, 601-617.
[Sambanthamoorthy 2012] Sambanthamoorthy, K.; Sloup, R.E.; Parashar, V.; Smith, J.M.; Kim, E.E.; Semmelhack, M.F.; Neiditch, M.B.; Waters, C.M. Identification of small molecules that antagonize diguanylate cyclase enzymes to inhibit biofilm formation (2012), Antimicrob. Agents Chemother., 56, 5202-5211.
[Merritt 2010] Merritt, J.; Ha, D.; Cowles, K.; Lu, W.; Morales, D.; Rabinowitz, J.; Gitai, Z.; O'Toole, G. Specific control of Pseudomonas aeruginosa surface-associated behaviors by two c-di-GMP diguanylate cyclases (2010), mBio, 1, e00183.
[Aragon 2015] Aragon, I.M.; Perez-Mendoza, D.; Moscoso, J.A.; Faure, E.; Guery, B.; Gallegos, M.T.; Filloux, A.; Ramos, C. Diguanylate cyclase DgcP is involved in plant and human Pseudomonas spp. infections (2015), Environ. Microbiol., 17, 4332-4351.
[Petrova 2014] Petrova, O.E.; Cherny, K.E.; Sauer, K. The Pseudomonas aeruginosa diguanylate cyclase GcbA, a homolog of P. fluorescens GcbA, promotes initial attachment to surfaces, but not biofilm formation, via regulation of motility (2014), J. Bacteriol., 196, 2827-2841.
[Huangyutitham 2013] Huangyutitham, V.; Guevener, Z.T.; Harwood, C.S. Subcellular clustering of the phosphorylated WspR response regulator protein stimulates its diguanylate cyclase activity (2013), MBio, 4, e00242.
[Chen 2016] Chen, Y.; Liu, S.; Liu, C.; Huang, Y.; Chi, K.; Su, T.; Zhu, D.; Peng, J.; Xia, Z.; He, J.; Xu, S.; Hu, W.; Gu, L. Dcsbis (PA2771) from Pseudomonas aeruginosa is a highly active diguanylate cyclase with unique activity regulation (2016), Sci. Rep., 6, 29499.
[Dahlstrom 2017] Dahlstrom, K.M.; O'Toole, G.A. A symphony of cyclases specificity in diguanylate cyclase signaling (2017), Annu. Rev. Microbiol., 71, 179-195 .
[Poudyal 2018] Poudyal, B.; Sauer, K. The PA3177 gene encodes an active diguanylate cyclase that contributes to biofilm antimicrobial tolerance but not biofilm formation by Pseudomonas aeruginosa (2018), Antimicrob. Agents Chemother., 62, e01049-18 .
[Zhu 2016] Zhu, B.; Liu, C.; Liu, S.; Cong, H.; Chen, Y.; Gu, L.; Ma, L.Z. Membrane association of SadC enhances its diguanylate cyclase activity to control exopolysaccharides synthesis and biofilm formation in Pseudomonas aeruginosa (2016), Environ. Microbiol., 18, 3440-3452 .
[Cho 2020] Cho, K.H.; Tryon, R.G.; Kim, J.H. Screening for diguanylate cyclase (DGC) inhibitors mitigating bacterial biofilm formation (2020), Front. Chem., 8, 264 .
[Fernicola 2016] Fernicola, S.; Paiardini, A.; Giardina, G.; Rampioni, G.; Leoni, L.; CutruzzolÃ , F.; Rinaldo, S. In silico discovery and in vitro validation of catechol-containing sulfonohydrazide compounds as potent inhibitors of the diguanylate cyclase PleD (2016), J. Bacteriol., 198, 147-156 .
[Valentini 2016] Valentini, M.; Laventie, B.J.; Moscoso, J.; Jenal, U.; Filloux, A. The diguanylate cyclase HsbD intersects with the HptB regulatory cascade to control Pseudomonas aeruginosa biofilm and motility (2016), PLoS Genet., 12, e1006354 .